RASL11B: innate immunity interactions
Curated in InnateDB. Organism: Homo sapiens.

- APP physically associates with RASL11B (physical association). protein array, PMID 21832049